Model of ligand passing and TrkA presentation for NGF binding
Comparison of Nerve Growth Factor Receptor Binding Models Using Heterodimeric Muteins. Hrishikesh M. Mehta, et al. J Neurosci Res. ;90(12):2259-2271. PMC3674885, F10

Model of ligand passing and TrkA presentation for NGF binding. Upper row: NGF. Lower row: Htm1. Left column: Putative complex of NGF or Htm1 with TrkA and p75 that represents an intermediate in the ligand-passing model. Note the antiparallel orientation of the two receptors resulting from the binding mode of each ligand relative to the membrane (). The formation of this complex would be preceded by the binding of NGF or Htm1 to the p75 receptor. Middle column: NGF or Htm1 binding to a homodimeric TrkA receptor. The binding pathway for NGF or Htm1 to form this complex can occur by directly binding to TrkA or via the two-step ligand-passing process, which involves formation of the complex shown in the left column. Right column: Putative heteroreceptor complex of undefined stoichiometry in the Trk presentation model. This complex represents the TrkA presentation model. A pre-existing TrkA-p75 heteroreceptor complex can bind to NGF with greater affinity than TrkA alone. In the lower middle and lower right models, the area in the circle designates additional modes of interaction among Htm1 loop L-I, L-II, and L-IV residues and the extracellular, juxtamembrane region of TrkA to explain the cellular and signaling data (see Discussion).

Automatic matches of the figure's words to Homo sapiens gene names (unchecked): NTRK1, CUX1, HCLS1, TCF3, TNFRSF1B, KHSRP, PSIP1, SIGLEC7, NGF
